Pathway figure: Targets of cell surface receptors on NEPC formation
Paper: New Insights into Potential Therapeutic Targets for Neuroendocrine Prostate Cancer: From Bench to Clinic. Maoping Cai, et al. Research (Wash D C). 2025 Jul 31;8(NA). PMC12311307, F3
Text mining of the figure suggests these Homo sapiens genes: AURKA, AR, RB1, PTEN, SOX2, SRRM4, EZH2, FOXA2, FOXA1, ASCL1
Text mining of the figure suggests these Mus musculus genes: Aurka, ras, Ar, Rb1, Pten, Sox2, Srrm4, Ezh2, Foxa2, Foxa1, Ascl1

Caption: Potential targets of cell surface receptors on NEPC formation. (A) Proto-oncogenes: Key proto-oncogenes including MUC1-C, N-MYC, and AURKA are stabilized by upstream signals (Wnt, AKT, Ras, and MUC1-C), thus influencing AR and p53 signaling pathways. (B) Tumor suppressor genes: Loss or down-regulation of tumor suppressor genes (TP53, RB1, and PTEN) promotes resistance to ADT and lineage plasticity, contributing to NEPC development. SOX2 is also involved in promoting lineage plasticity. (C) Epigenetic regulatory factors and transcriptional factors: Factors such as SRRM4, EZH2, FOXA2, and SOX2 regulate NEPC progression. SRRM4 suppresses TP53 and RB1, leading to downstream effects on REST, N-MYC, AURKA, and FOXA1. EZH2, FOXA2, and SOX2 regulate NEPC signature genes and AR signaling, with SOX2 also promoting ASCL1 expression. The interplay of these factors drives the transcriptional reprogramming and epigenetic regulation characteristic of NEPC
